corvitin
Oryctolagus cuniculus, Comparative Toxicogenomics Database, MeSH C558416

Corvitin results in increased activity of protein:
- CAT (PMID 21848221)

Effects on cell and tissue processes:
- corvitin results in increased positive regulation of catalase activity, in Heart (PMID 21848221)
- corvitin inhibits the reaction [Cholesterol, Dietary results in increased positive regulation of proteasomal protein catabolic process], in Aorta (PMID 22001989)
- corvitin inhibits the reaction [Cholesterol, Dietary results in increased positive regulation of proteasomal protein catabolic process], in Monocytes (PMID 22001989)
- corvitin inhibits the reaction [Cholesterol, Dietary results in increased positive regulation of proteasomal protein catabolic process], in Neutrophils (PMID 22001989)
- corvitin results in increased positive regulation of superoxide dismutase activity, in Heart (PMID 21848221)
- corvitin affects regulation of blood circulation, in Eye (PMID 23530417)
